MNXR122913: CYP79D3

Reaction: N-hydroxy-L-isoleucine + an oxidized flavin + H2O = a reduced flavin + L-isoleucine + O2
Not balanced or not checked.

The same reaction in each source database:
- MetaCyc RXN-9636 (CYP79D3; CYP79D4; L-isoleucine,NADPH:oxygen oxidoreductase (N-hydroxylating)): L-isoleucine + a reduced [NADPH-hemoprotein reductase] + dioxygen => N-hydroxy-L-isoleucine + an oxidized [NADPH-hemoprotein reductase] + H2O + H+
